MNXR148225: loganin:oxygen oxidoreductase (ring cleaving)

Reaction: loganin + H(+) + O2 + NADPH = NADP(+) + secologanin + 2 H2O
Mass and charge balanced.
Compounds:
- loganin (MNXM1570; chebi:15771), C17H26O10, charge 0, SMILES COC(=O)C1=CO[C@@H](O[C@@H]2O[C@H](CO)[C@@H](O)[C@H](O)[C@H]2O)[C@@H]2[C@@H](C)[C@@H](O)C[C@H]12
- H(+) (MNXM1; mnx:PROTON), H, charge 1, SMILES [H+]
- O2 (MNXM735438; chebi:15379), O2, charge 0, SMILES O=O
- NADPH (MNXM738702; chebi:57783), C21H26N7O17P3, charge -4, SMILES NC(=O)C1=CN([C@@H]2O[C@H](COP(=O)([O-])OP(=O)([O-])OC[C@H]3O[C@@H](N4C=NC5=C4N=CN=C5N)[C@H](OP(=O)([O-])[O-])[C@@H]3O)[C@@H](O)[C@H]2O)C=CC1
- NADP(+) (MNXM5; chebi:58349), C21H25N7O17P3, charge -3, SMILES NC(=O)C1=CC=C[N+]([C@@H]2O[C@H](COP(=O)([O-])OP(=O)([O-])OC[C@H]3O[C@@H](N4C=NC5=C4N=CN=C5N)[C@H](OP(=O)([O-])[O-])[C@@H]3O)[C@@H](O)[C@H]2O)=C1
- secologanin (MNXM823; chebi:18002), C17H24O10, charge 0, SMILES C=C[C@H]1[C@H](O[C@@H]2O[C@H](CO)[C@@H](O)[C@H](O)[C@H]2O)OC=C(C(=O)OC)[C@H]1CC=O
- H2O (WATER; mnx:WATER), H2O, charge 0, SMILES [H]O[H]
EC numbers: 1.3.3.9 (Transferred entry: 1.14.19.62)

The same reaction in each source database:
- ModelSEED rxn02536 (loganin:oxygen oxidoreductase (ring cleaving); R03555; loganin:oxygen oxidoreductase (ring-cleaving); secologanin synthase): NADPH + O2 + H+ + Loganin = 2 H2O + NADP + Secologanin
- ModelSEED rxn17226 (loganin:oxygen oxidoreductase (ring-cleaving); 1.3.3.9-RXN.v; loganin:oxygen oxidoreductase (ring cleaving); secologanin synthase): NADPH + O2 + H+ + Loganin = 2 H2O + NADP + Secologanin
